Relations of Homo sapiens LMNB1 in PhosphoSitePlus, through Pathway Commons

LMNB1 has its phosphorylation controlled by CDK1 [PMID 2188730, 2188731, 2344612, 8034666, 16083285, 16565220 and 58 more]; PRKCB [PMID 8034666, 8463284, 8663071, 18669648, 20068231, 20164059 and 14 more].